Set: KNOTH_6D-INA-TREATMENT_DN
Species: Arabidopsis thaliana
Database: PlantGSEA
Description: Down-regulated 6 days after INA treatment (Table S6 PubmedID:19304930)
Collection: Literature

Genes (96):
APX5 ARR15 AT1G18060 AT1G29070 AT1G30070 AT1G32020 AT1G32470 AT1G33340 AT1G54050 AT1G56500 AT1G70780 AT1G72940 AT1G76570 AT1G76670 AT1G78990 AT2G14520 AT2G18890 AT2G20560 AT2G29290 AT2G29500 AT2G32500 AT2G46780 AT2G46910 AT3G03270 AT3G20300
AT3G28220 AT3G28840 AT3G48420 AT3G52155 AT3G60290 AT3G61080 AT3G62820 AT4G11450 AT4G15690 AT4G15700 AT4G19830 AT4G32590 AT4G32900 AT4G38370 AT5G03130 AT5G05890 AT5G10620 AT5G12110 AT5G13140 AT5G16810 AT5G23750 AT5G25590 AT5G51440 AT5G52970 AT5G64460
ATGA2OX1 ATS1 BAG6 CORI3 CRF2 CSLA10 DWF4 EGY3 ELIP2 EMB3003 FAF3 FAP3 Fes1A Fes1B FLU GLYR2 GSTF4 HSFA2 HSP101 HSP17.4 HSP17.6A HSP17.6II HSP70 HSP70T-2 MK
MOD1 ndhJ NdhO NOL PBCP pde191 PGL5 PRT1 RBL1 RD26 RPL24 rpoC2 SAMC1 SCRM2 SOFL1 SP1L2 TAR2 THI2.2 TIFY8 WSD1 XTH26
